ALKBH2 (Homo sapiens): relations recorded in Comparative Toxicogenomics Database

ALKBH2 controls consumption of 1H-imidazo[2,1-i]purine [PMID 32293880].
ALKBH2 is affected by 1,2,3,4,6-pentakis-O-galloyl-beta-D-glucose [PMID 31088072]; 2-hydroxyglutaric acid [PMID 28269980]; 4,4'-sulfonyldiphenol [PMID 31601247]; Punicalagin [PMID 31088072]; Rhein [PMID 31088072]; aflatoxin B1 [PMID 27153756]; all-trans-retinoic acid [PMID 23724009, 33167477]; benzo[a]pyrene [PMID 27901495, 32234424]; bisphenol A [PMID 25181051, 29275510, 30248606, 31601247]; calcitriol [PMID 21592394]; copper(II) chloride [PMID 28926697]; cyclosporin A [PMID 20106945]; decabromodiphenyl ether [PMID 24834073]; ellagic acid [PMID 31088072]; fulvestrant [PMID 31601247]; gallic acid [PMID 31088072]; hydrolysable tannin [PMID 31088072]; paracetamol [PMID 29067470]; ribonucleotide; temozolomide [PMID 31758290]; testosterone [PMID 21592394]; valproic acid [PMID 25979313, 28001369].